Target: PGM2L1
Organism: Homo sapiens
Identifier: Q6PCE3
Protein name: Glucose 1,6-bisphosphate synthase

Regulation collected from pathway and interaction resources:
1. AR (Androgen receptor) regulates transcription of PGM2L1 [HTRIdb; PMID 20610535]

Intercellular roles and location: intracellular